1-isotetradecanoyl-sn-glycerol 3-phosphate (cpd15673) in ModelSEED biochemistry

formula C17H34O7P, charge -1, mass 381.0

Formed in:
- Glycerol-3-phosphate + fa1coa <=> CoA + 1-isotetradecanoyl-sn-glycerol 3-phosphate (rxn10207, EC 2.3.1.15)
Consumed in:
- fa1coa + 1-isotetradecanoyl-sn-glycerol 3-phosphate <=> CoA + H+ + 1,2-diisotetradecanoyl-sn-glycerol 3-phosphate (rxn10216, EC 2.3.1.51)